Organism: Homo sapiens

Regulation collected from pathway and interaction resources:
- AURKB (Aurora kinase B) activates [this gene product] [PhosphoSite, SIGNOR, dbPTM, iPTMnet; PMID 21658950, 18669648]
- ATM (Serine-protein kinase ATM) acts on [this gene product] [SPIKE; PMID 17525332]
- CDK1 (Cyclin-dependent kinase 1) activates [this gene product] [PhosphoSite, SIGNOR, iPTMnet; PMID 24413556]
- PLK1 (Serine/threonine-protein kinase PLK1) activates [this gene product] [SIGNOR; PMID 24413556]
- FOXP3 (Forkhead box protein P3) regulates transcription of [this gene product] [HTRIdb; PMID 20554955]
- Phosphorylation at Ser4 by AURKB [PhosphoSite]
- Phosphorylation at Ser93 by AURKB [PhosphoSite, SIGNOR, dbPTM; PMID 21658950, 18669648]
- Phosphorylation at Ser108 by AURKB [PhosphoSite, SIGNOR; PMID 21658950]
- Phosphorylation at Thr128 by CDK1 [PhosphoSite, SIGNOR; PMID 24413556]
- Phosphorylation at Ser143 by AURKB [PhosphoSite, SIGNOR, dbPTM; PMID 21658950, 18669648]

Intercellular roles and location: intracellular, receptor

Target: HASPIN
Identifier: Q8TF76
Protein name: Serine/threonine-protein kinase haspin